Reaction: H+ + NADPH + Phenylacetaldehyde <-> NADP+ + Phenylethyl alcohol (SABIO-RK)

Homo sapiens: aldehyde reductase (EC 1.1.1.21).
  H+ + Phenylacetaldehyde + NADPH => NADP+ + Phenylethyl alcohol; rate law Sequential ordered Bi Bi; recombinant; pH 7, 25 °C; kcat/Km(Phenylacetaldehyde) 3.167e+05 M^-1 s^-1, concentration(NADPH) 0.0001 M, kcat 2.583 s^-1, Km(Phenylacetaldehyde) 8e-06 M